Reaction: NAD+ + N-gamma-(D,L-1,2-dithiolane-3-pentanoyl)-N-[Tris(hydroxymethyl)methyl] butanamide <-> NADH + H+ + Oxidized N-alpha-(D,L-1,2-dithiolane-3-pentanoyl)-N-[Tris(hydroxymethyl)methyl] butanamide (SABIO-RK)

Pisum sativum: dihydrolipoyl dehydrogenase (EC 1.8.1.4), LPD (P31023). Source: Interaction between the lipoamide-containing H-protein and the lipoamide dehydrogenase (L-protein) of the glycine decarboxylase multienzyme system. 1. Biochemical studies (PMID 10806385).
  NAD+ + N-gamma-(D,L-1,2-dithiolane-3-pentanoyl)-N-[Tris(hydroxymethyl)methyl] butanamide => H+ + NADH + Oxidized N-alpha-(D,L-1,2-dithiolane-3-pentanoyl)-N-[Tris(hydroxymethyl)methyl] butanamide; tissue leaf; rate law Michaelis-Menten; pH 7.5, 30 °C; Km(N-gamma-(D,L-1,2-dithiolane-3-pentanoyl)-N-[Tris(hydroxymethyl)methyl] butanamide) 0.000155 ± 1.5e-05 M, concentration(N-gamma-(D,L-1,2-dithiolane-3-pentanoyl)-N-[Tris(hydroxymethyl)methyl] butanamide) 2e-09 to 3e-08 M, kcat/Km(N-gamma-(D,L-1,2-dithiolane-3-pentanoyl)-N-[Tris(hydroxymethyl)methyl] butanamide) 4.8e+06 ± 1.5e+05 M^-1 s^-1, concentration(unknown compound) 1e-08 M, Vmax 1.9e-09 ± 1.667e-10 mol/s, concentration(NAD+) 0.003 M, kcat 380 ± 28 s^-1